Kinetic measurements of one enzymatic reaction
Oryctolagus cuniculus: fructose-bisphosphate aldolase (EC 4.1.2.13), ALDOA (P00883). Source: Synthesis and cleavage of octulose bisphosphates with liver and muscle aldolases (PMID 518100).
  - forward direction; tissue muscle; recombinant; pH 7.6, 25 °C; Km(D-Glycero-D-ido-octulose 1,8-bisphosphate) 0.00016 M, concentration(unknown compound) 0.02404 mg/ml, concentration(D-Glycero-D-ido-octulose 1,8-bisphosphate) 3e-06 to 0.00015 M, Vmax 3.5e-06 mol s^-1 g^-1
  - reverse direction; tissue muscle; recombinant; pH 7.6, 25 °C; concentration(Glycerone phosphate) 0.004 M, Km(D-Arabinose 5-phosphate) 0.025 M, concentration(unknown compound) 0.088 mg/ml, Vmax 1.1e-06 mol s^-1 g^-1, concentration(D-Arabinose 5-phosphate) 0 to 0.01 M
Oryctolagus cuniculus: fructose-bisphosphate aldolase (EC 4.1.2.13), ALDOB (P79226). Source: Synthesis and cleavage of octulose bisphosphates with liver and muscle aldolases (PMID 518100).
  - forward direction; tissue liver; recombinant; pH 7.6, 25 °C; concentration(unknown compound) 0.02885 mg/ml, concentration(D-Glycero-D-ido-octulose 1,8-bisphosphate) 6e-06 to 0.0001 M, Km(D-Glycero-D-ido-octulose 1,8-bisphosphate) 1.25e-05 M, Vmax 3.5e-06 mol s^-1 g^-1
  - reverse direction; tissue liver; recombinant; pH 7.6, 25 °C; Vmax 1.183e-06 mol s^-1 g^-1, concentration(Glycerone phosphate) 0.004 M, Km(D-Arabinose 5-phosphate) 0.005 M, concentration(D-Arabinose 5-phosphate) 0 to 0.008 M, concentration(unknown compound) 0.096 mg/ml

Reaction: D-Glycero-D-ido-octulose 1,8-bisphosphate <-> Glycerone phosphate + D-Arabinose 5-phosphate (SABIO-RK)